One subsystem of OptFlux repository model AraGEM, a genome-scale metabolic model of Arabidopsis thaliana: 14 reactions and 20 genes.

- GDP-mannose <=> GDP-L-galactose in the cytosol. GME (GDP-D-MANNOSE 3',5'-EPIMERASE), GDP-mannose 3,5-epimerase, NAD binding , catalytic (EC 5.1.3.18, 5.1.3.-), encoded by GME [AT5G28840].
- GDP-L-gulose <=> GDP-L-galactose in the cytosol. GME (GDP-D-MANNOSE 3',5'-EPIMERASE); GDP-mannose 3,5-epimerase/ NAD binding / catalytic (EC 5.1.3.18, 5.1.3.-), encoded by GME [AT5G28840].
- GDP-L-galactose + Orthophosphate_c => L-Galactose 1-phosphate + GDP in the cytosol. VTC2 (VITAMIN C DEFECTIVE 2)  [SP:Q8RWE8_ARATH], encoded by VTC2 [AT4G26850].
- L-Galactose 1-phosphate + H2O_c => L-Galactose + Orthophosphate_c in the cytosol. VTC4; 3'(2'),5'-bisphosphate nucleotidase/ L-galactose-1-phosphate phosphatase/ inositol or phosphatidylinositol phosphatase (EC 3.1.3.25, 3.1.3.-), encoded by VTC4 [AT3G02870].
- L-Galactose + NAD+ => L-Galactono-1,4-lactone + NADH + H+_c in the cytosol. L-galactose dehydrogenase (L-GalDH) (EC 1.1.1.122), encoded by AT4G33670.
- NAD+ + 2 Ascorbate_c <=> NADH + 2 Monodehydroascorbate_c + H+_c in the cytosol. monodehydroascorbate reductase, putative (mitochondrial) (EC 1.6.5.4), encoded by MDHAR [AT3G09940] or MDAR4 [AT3G27820] or MDAR1 [AT3G52880] or ATMDAR2 [AT5G03630].
- D-Glucuronolactone + NAD+ + 2 H2O_c <=> D-Glucarate + NADH + H+_c in the cytosol. aldehyde dehydrogenase, mitochondrial (ALDH3) (EC 1.2.1.3), encoded by ALDH2B7 [AT1G23800] or ALDH7B4 [AT1G54100] or ALDH2B4 [AT3G48000] or ALDH3I1 [AT4G34240].
- L-Galactono-1,4-lactone + 2 Ferricytochrome c => Ascorbate_c + 2 Ferrocytochrome c in the cytosol. L-galactono-1,4-lactone dehydrogenase, putative (EC 1.3.2.3), encoded by GLDH [AT3G47930].
- Oxygen_c + 2 Ascorbate_c => 2 L-Dehydroascorbate_c + 2 H2O_c in the cytosol. multi-copper oxidase type I family protein (EC 1.10.3.3), encoded by sks12 [AT1G55570] or AT5G21100.
- (4R,5S)-4,5,6-Trihydroxy-2,3-dioxohexanoate + H2O_c <=> L-Xylonate + CO2_c in the cytosol. 2,3-biphosphoglycerate-independent phosphoglycerate mutase family protein / phosphoglyceromutase family protein (EC 4.1.1.-), encoded by AT4G09520.
- (4R,5S)-4,5,6-Trihydroxy-2,3-dioxohexanoate + H2O_c <=> L-Lyxonate + CO2_c in the cytosol. 2,3-biphosphoglycerate-independent phosphoglycerate mutase family protein / phosphoglyceromutase family protein (EC 4.1.1.-), encoded by AT4G09520.
- Ascorbate_c + 2 Ferricytochrome c => L-Dehydroascorbate_c + 2 Ferrocytochrome c + 2 H+_c in the cytosol. ATGLDH (L-GALACTONO-1,4-LACTONE DEHYDOROGENASE); FAD binding / catalytic/ oxidoreductase (EC 1.3.2.3), encoded by GLDH [AT3G47930].
- myo-Inositol + Oxygen_c => D-Glucuronate + H2O_c in the cytosol. MIOX1 (MYO-INISITOL OXYGENASE), oxidoreductase (EC 1.13.99.1), encoded by MIOX1 [AT1G14520] or MIOX2 [AT2G19800] or MIOX4 [AT4G26260] or MIOX5 [AT5G56640].
- GDP-mannose <=> GDP-L-gulose in the cytosol. GME (GDP-D-MANNOSE 3',5'-EPIMERASE); GDP-mannose 3,5-epimerase/ NAD binding / catalytic (EC 5.1.3.18, 5.1.3.-), encoded by GME [AT5G28840].

Subsystem: Ascorbate and aldarate metabolism